Pathway: dUMP biosynthesis
Organism: Thermoanaerobacter pseudethanolicus (strain ATCC 33223 / 39E) (Clostridium thermohydrosulfuricum)

Class: Pyrimidine metabolism

Sub-pathway: dUMP from dCTP (dUTP route)
Step 2 of 2: Deoxyuridine 5'-triphosphate nucleotidohydrolase, gene dut (Teth39_1200), UniProt B0K9P1, EC 3.6.1.23
  dUTP + H2O = dUMP + diphosphate + H(+) [RHEA:10248]
  Cofactors: Mg(2+)
  Evidence for the pathway: by sequence model
